Organism: Homo sapiens

Regulation collected from pathway and interaction resources:
- CRYAA (Alpha-crystallin A chain) activates [this gene product] [HINT, HPRD, IntAct, Lit-BM-17, SIGNOR, SPIKE; PMID 11700327, 12601044, 22982024]
- [this gene product] ([this gene product]) activates [this gene product] [HINT, HPRD, IntAct, Lit-BM-17, SIGNOR; PMID 11700327, 16319073, 17662718]
- Binding partners, no direction known: CRYAB [HINT, HPRD, IntAct, Lit-BM-17, SPIKE; PMID 11700327, 12601044, 16274233]; CRYBA1 [HINT, HPRD, HuRI; PMID 17662718]; CRYBA2 [HPRD, SPIKE; PMID 17662718]; CRYBA4 [HPRD, SPIKE; PMID 17662718]; CRYGC [HINT, HPRD, IntAct, Lit-BM-17, SPIKE; PMID 11700327, 12601044]; HSPB1 [HPRD, Lit-BM-17, SPIKE; PMID 11700327]

Intercellular roles and location: intracellular
NetPath pathways: Wnt

Target: CRYBB2
Identifier: P43320
Protein name: Beta-crystallin B2